MNXR156027: D valine transport via ABC system periplasm

Reaction: D Valine (MNXM1094430) [side 1] + H(+) (MNXM1) [side 1] + ADP (MNXM40333) [side 1] + phosphate (MNXM9) [side 1] = D Valine (MNXM1094430) [side 2] + ATP (MNXM3) [side 1] + H2O (WATER) [side 1]
Mass and charge balanced. Transport between compartments.
Compounds:
- D Valine (MNXM1094430; biggM:val__D)
- H(+) (MNXM1; mnx:PROTON), H, charge 1, SMILES [H+]
- ADP (MNXM40333; chebi:456216), C10H12N5O10P2, charge -3, SMILES NC1=NC=NC2=C1N=CN2[C@@H]1O[C@H](COP(=O)([O-])OP(=O)([O-])[O-])[C@@H](O)[C@H]1O
- phosphate (MNXM9; chebi:43474), HO4P, charge -2, SMILES [H]OP(=O)([O-])[O-]
- ATP (MNXM3; chebi:30616), C10H12N5O13P3, charge -4, SMILES NC1=NC=NC2=C1N=CN2[C@@H]1O[C@H](COP(=O)([O-])OP(=O)([O-])OP(=O)([O-])[O-])[C@@H](O)[C@H]1O
- H2O (WATER; mnx:WATER), H2O, charge 0, SMILES [H]O[H]

The same reaction in each source database:
- BiGG DVALabcpp (D valine transport via ABC system periplasm): ADP C10H12N5O10P2 [cytosol] + H+ [cytosol] + Phosphate [cytosol] + D Valine [cytosol] = ATP C10H12N5O13P3 [cytosol] + H2O H2O [cytosol] + D Valine [periplasm]
